Pathophysiological processes of chronic diseases and their direct effects on shared molecular mechanisms in bone-muscle interactions
Osteosarcopenia: epidemiology, molecular mechanisms, and management. Yong-Tao Yi, et al. Front Endocrinol (Lausanne). 2025;16(NA). PMC12422917, F3

Pathophysiological processes of chronic diseases and their direct effects on shared molecular mechanisms in bone-muscle interactions. This figure illustrates the shared molecular mechanisms underlying bone-muscle interactions, with “→” indicating a positive effect and “→”indicating a negative effect. The green dashed line highlights the regulation of bone resorption and muscle catabolism, while other pathways emphasize the regulation of bone formation and muscle anabolic processes. The pathophysiological processes associated with chronic diseases and sarcopenia are depicted above, with “→” indicating a promoting effect and “→” indicating an inhibitory effect. Chronic diseases converge on these pathways through elevated inflammatory factors (e.g., TNF-α, IL-6, IL-1) and reduced levels of insulin-like growth factor 1 (IGF-1) and active vitamin D, negatively impacting the musculoskeletal system by promoting bone resorption and muscle catabolism. Specifically, inflammatory cytokines increase bone resorption and muscle breakdown, while decreased IGF-1 and vitamin D levels hinder bone formation and muscle anabolism, resulting in an imbalance in bone and muscle mass. Furthermore, pathological interactions vary across chronic diseases: in chronic obstructive pulmonary disease (COPD), mutations in the GPNMB gene and upregulation of HIF-1α expression; in inflammatory bowel disease (IBD) and COPD, glucocorticoid (GC) use; and in chronic kidney disease (CKD) and liver cirrhosis (LC), the accumulation of toxic substances (such as hyperammonemia and indoxyl sulfate) further promote bone resorption and muscle catabolism. Reduced branched-chain amino acids (BCAAs) in LC patients and decreased synthesis of active vitamin D (1,25(OH)2D3) in CKD patients inhibit anabolic processes, exacerbating musculoskeletal deterioration

Text mining of the figure suggests these Homo sapiens genes: GPNMB, MYC, FGF23, IGF1, MTOR, FOXO3
